anoctamin-3
KEGG ortholog K19498
Symbol: ANO3, TMEM16C

Pathways
* Efferocytosis (map04148)

Diseases
* Primary dystonia (H00831)

Functional classification
* KEGG Orthology (KO) > Brite Hierarchies > Protein families: signaling and cellular processes > Ion channels
* Ion channels > Chloride channels > Chloride channel, calcium-activated (CaCC)

Genes in model organisms
* Homo sapiens (human): ANO3
* Mus musculus (house mouse): Ano3
* Rattus norvegicus (rat): Ano3
* Danio rerio (zebrafish): ano3

Cross-references
* GO: 0005229 0017128
* TC: 1.A.17.1.20

References
* Charlesworth G et al. Mutations in ANO3 cause dominant craniocervical dystonia: ion channel implicated in pathogenesis. Am J Hum Genet 91:1041-50 (2012) doi:10.1016/j.ajhg.2012.10.024
